Pathway: peptidoglycan recycling
Organism: Acidiphilium cryptum (strain JF-5)

Class: Cell wall biogenesis

Member: Anhydro-N-acetylmuramic acid kinase, gene anmK (Acry_0728), UniProt A5FWG7, EC 2.7.1.170
  1,6-anhydro-N-acetyl-beta-muramate + ATP + H2O = N-acetyl-D-muramate 6-phosphate + ADP + H(+) [RHEA:24952]
  Evidence for the pathway: by sequence model
